BUD21 (SGD:S000005604)
Organism: Saccharomyces cerevisiae S288C
Type: Gene Ontology causal activity model

Annotated activities:
- BUD21 has U3 snoRNA binding [PMID 12068309]
- BUD21 acts in endonucleolytic cleavage in ITS1 to separate SSU-rRNA from 5.8S rRNA and LSU-rRNA from tricistronic rRNA transcript (SSU-rRNA, 5.8S rRNA, LSU-rRNA) [PMID 15489292]
- BUD21 acts in endonucleolytic cleavage to generate mature 5'-end of SSU-rRNA from (SSU-rRNA, 5.8S rRNA, LSU-rRNA) [PMID 15489292]
- BUD21 acts in maturation of SSU-rRNA from tricistronic rRNA transcript (SSU-rRNA, 5.8S rRNA, LSU-rRNA) [PMID 12068309]
Other statements:
- BUD21 (located in nucleolus) [PMID 12150911]
- BUD21 (part of 90S preribosome) [PMID 12150911]
- BUD21 (part of small-subunit processome) [PMID 12068309]